MNXR178726: TRANS-RXNAVI-26433.ce.brachyexp.CPD-10684_CPD-10684

Reaction: beta-D-fructofuranosyl alpha-D-mannopyranoside [side 1] = beta-D-fructofuranosyl alpha-D-mannopyranoside [side 2]
Mass and charge balanced. Transport between compartments.

The same reaction in each source database:
- ModelSEED rxn29390 (TRANS-RXNAVI-26433.ce.brachyexp.CPD-10684_CPD-10684): Mannosylfructose [outside] = Mannosylfructose [inside]
